Pathway figure: Dependence receptors have two properties: when the ligand is present, binding to the ligand promotes cell survival, migration or differentiation
Paper: Research progress of the netrins and their receptors in cancer. Xing Gao, et al. J Cell Mol Med. 2024 Apr;28(8). PMC10977403, F2
Candidate Homo sapiens genes, from OCR of the figure and alias matching: PPIA, MTOR, JUN, XIAP, FAS

Caption: Dependence receptors have two properties: when the ligand is present, binding to the ligand promotes cell survival, migration or differentiation. When the ligand is absent, it will induce apoptosis. The function of this receptor depends on the survival rate of its ligand. Binding of netrins to its receptors leads to multiple classic associated signalling pathway activation such as RAS/GTP, MAPK/ERK, FAK/ROCK and PI3K/AKT signalling
